Pathway: L-phenylalanine degradation
Organism: Bordetella parapertussis (strain 12822 / ATCC BAA-587 / NCTC 13253)

Class: Amino-acid degradation

Sub-pathway: acetoacetate and fumarate from L-phenylalanine
Step 4 of 6: Homogentisate 1,2-dioxygenase, gene hmgA (BPP0807), UniProt Q7W189, EC 1.13.11.5
  homogentisate + O2 = 4-maleylacetoacetate + H(+) [RHEA:15449]
  Cofactors: Fe cation
  Evidence for the pathway: by sequence model
